# N-Acetylaspartylglutamylglutamate + H2O <=> N-Acetylaspartylglutamate + L-Glutamate
KEGG reaction R10688

## Equation
N-Acetylaspartylglutamylglutamate + H2O <=> N-Acetylaspartylglutamate + L-Glutamate

## Compounds
H2O (C00001, H2O)
L-Glutamate (C00025, C5H9NO4)
N-Acetylaspartylglutamate (C12270, C11H16N2O8)
N-Acetylaspartylglutamylglutamate (C20776, C16H23N3O11)

## Substrate-product pairs
L-Glutamate / N-Acetylaspartylglutamylglutamate (RC00064)
N-Acetylaspartylglutamate / N-Acetylaspartylglutamylglutamate (RC00141)

## Pathways
Alanine, aspartate and glutamate metabolism (map00250)
Metabolic pathways (map01100)

## Enzymes
3.4.19.9 folate gamma-glutamyl hydrolase (EC 3.4.17.21)

## Orthologs
glutamate carboxypeptidase II (folate hydrolase 1) (FOLH1, GCPII, K14592): human FOLH1

## Comment
Glutamate carboxypeptidase II
